Organism: Homo sapiens

Regulation collected from pathway and interaction resources:
PRL (Prolactin) activates [this gene product] [CellCall, CellChatDB, CellPhoneDB, CellTalkDB, DIP, Fantom5, Guide2Pharma, HINT, HPMR, HPRD, ICELLNET, InnateDB, IntAct, KEGG, KEGG-MEDICUS, Lit-BM-17, Ramilowski2015, Reactome, SIGNOR, STRING, Wang, connectomeDB2020, iTALK; PMID 23192981, 2558309, 10966654, 11356126, 18253483, 7984244, 9175708, 9626554, 22325776, 16556730, 18467331, 20889499, 21889455, 23048206, 10585417, 15082796, 16546209, 18988627, 20053995, 23331499, 24243840, 29145629]
GH1 (Somatotropin) activates [this gene product] [CellCall, CellChatDB, CellTalkDB, Cellinker, Fantom5, HINT, HPRD, KEGG-MEDICUS, Ramilowski2015, Reactome, SIGNOR, SPIKE, STRING, connectomeDB2020, iTALK; PMID 23192981, 27003442, 31100495, 9556914, 7984244, 15082796, 16546209, 20053995, 23331499, 24243840, 29145629]
JAK2 (Tyrosine-protein kinase JAK2) acts on [this gene product] [BioGRID, HPRD, PhosphoPoint, PhosphoSite, Wang; PMID 9202403, 10772872, 15082796, 16278670, 18252943, 19276348]
[this gene product] ([this gene product]) acts on [this gene product] [Cellinker, HINT, HPRD, Lit-BM-17; PMID 27003442, 16556730, 16840534, 20962278, 10966654]
CISH (Cytokine-inducible SH2-containing protein) activates (majority of sources) or inhibits [this gene product] [HPRD, KEGG, SignaLink3; PMID 11713228, 18988627, 23331499]
GSK3B (Glycogen synthase kinase-3 beta) acts on [this gene product] [REACH, RLIMS-P, Sparser, iPTMnet; PMID 18316598, 19276348, 22606260]
SOCS3 (Suppressor of cytokine signaling 3) activates (majority of sources) or inhibits [this gene product] [HPRD, SignaLink3, Wang; PMID 11713228, 18988627, 23331499]
CSH1 (Chorionic somatomammotropin hormone 1) activates [this gene product] [CellCall, CellTalkDB, Fantom5, Guide2Pharma, HPRD, Ramilowski2015, SPIKE, connectomeDB2020, iTALK, scConnect; PMID 10966654, 17145710]
NEK3 (Serine/threonine-protein kinase Nek3) acts on [this gene product] [HPRD, PhosphoPoint, SPIKE; PMID 15618286, 17145710]
SOCS2 (Suppressor of cytokine signaling 2) inhibits [this gene product] [HPRD, Wang; PMID 10455112, 9202403]
CSF1R (Macrophage colony-stimulating factor 1 receptor) acts on [this gene product] [Cellinker; PMID 10692427]
HBEGF (Proheparin-binding EGF-like growth factor) acts on [this gene product] [CellTalkDB, Fantom5, STRING, Wang, iTALK; PMID 32196115]
IMPG2 (Interphotoreceptor matrix proteoglycan 2) acts on [this gene product] [Cellinker; PMID 32589946]
TEC (Tyrosine-protein kinase Tec) acts on [this gene product] [HPRD, PhosphoPoint; PMID 11328862]
ZAP70 (Tyrosine-protein kinase ZAP-70) acts on [this gene product] [HPRD, PhosphoPoint; PMID 10221598]
Signalling regulators without a cited paper, each inhibits [this gene product]: CBL, CBLB, CBLC, PTPN6, SOCS1, SOCS4, SOCS5, SOCS7 [Wang]; GPSM3 [KEGG]
Signalling regulators without a cited paper, each activates [this gene product]: CSF3, EPO, GH2, LEP, THPO [KEGG-MEDICUS]; CSH2 [CellCall, CellTalkDB, Fantom5, Guide2Pharma, Ramilowski2015, iTALK]; CSHL1 [Fantom5, Guide2Pharma, Ramilowski2015, iTALK, scConnect]
SP1 (Transcription factor Sp1) induces transcription of [this gene product] [ExTRI, GEREDB, NTNU.Curated, TFactS; PMID 16651265, 21238538, 21670145, 9748306]
ESR1 (Estrogen receptor) induces transcription of [this gene product] [ExTRI, GEREDB, HTRIdb, NTNU.Curated, PAZAR, ReMap, DoRothEA confidence B; PMID 16651265, 16705189, 18414489]
CEBPB (CCAAT/enhancer-binding protein beta) induces transcription of [this gene product] [ExTRI, GEREDB, NTNU.Curated; PMID 16651265, 21670145]
NR5A1 (Steroidogenic factor 1) induces transcription of [this gene product] [ExTRI, GEREDB, TFactS; PMID 9162060, 9607816]
STAT5A (Signal transducer and activator of transcription 5A) induces transcription of [this gene product] [ExTRI, GEREDB, NTNU.Curated; PMID 10373481, 11145745]
AR (Androgen receptor) regulates transcription of [this gene product] [ARACNe-GTEx, HOCOMOCO, HTRIdb, ReMap, DoRothEA confidence B; PMID 20610535]
CEBPG (CCAAT/enhancer-binding protein gamma) induces transcription of [this gene product] [ExTRI, NTNU.Curated; PMID 21238538]
FOXA1 (Hepatocyte nuclear factor 3-alpha) regulates transcription of [this gene product] [PAZAR, ReMap, DoRothEA confidence B; PMID 21572391]
HOXA1 (Homeobox protein Hox-A1) induces transcription of [this gene product] [ExTRI, NTNU.Curated; PMID 23064471]
NR1I2 (Nuclear receptor subfamily 1 group I member 2) induces transcription of [this gene product] [HTRI, HTRIdb, DoRothEA confidence D; PMID 19129222]
STAT5B (Signal transducer and activator of transcription 5B) induces transcription of [this gene product] [ExTRI, NTNU.Curated; PMID 10373481]
Transcription factors without a cited paper, each induces transcription of [this gene product]: SP3 [TFactS]
Phosphorylation at Ser349 by JAK2 [PhosphoSite]
Binding partners, no direction known: STAT1 [KEGG]; VAV2 [HPRD, SPIKE; PMID 15618286, 17145710]; YWHAG [DOMINO, HPRD, LMPID, SPIKE; PMID 12819209]; YWHAZ [DOMINO, HPRD, LMPID, SPIKE; PMID 12819209]

Intercellular roles and location: adhesion, cell adhesion, cell surface, extracellular, intracellular, ligand, plasma membrane, plasma membrane transmembrane, receptor, secreted, transmembrane, transmembrane predicted
NetPath pathways: Prolactin
SignaLink pathways: JAK/STAT; Nuclear hormone receptor

Target: PRLR
Identifier: P16471
Protein name: Prolactin receptor